# neurogenic differentiation factor 4
KEGG ortholog K09079
Symbol: NEUROD4, ATOH3, MATH3

Functional classification:
KEGG Orthology (KO) > Brite Hierarchies > Protein families: genetic information processing > Transcription factors
Transcription factors > Eukaryotic type > Basic helix-loop-helix (bHLH) > Tal/Twist/Atonal/Hen, Atonal

Genes in model organisms:
Homo sapiens (human): NEUROD4
Mus musculus (house mouse): Neurod4
Rattus norvegicus (rat): Neurod4
Danio rerio (zebrafish): neurod4

References:
Takebayashi K et al. Conversion of ectoderm into a neural fate by ATH-3, a vertebrate basic helix-loop-helix gene homologous to Drosophila proneural gene atonal. EMBO J 16:384-95 (1997) PMID:9029157
